3-mercaptopyruvate sulfurtransferase (gene MPST, UniProt P25325, HMDBP00781, locus 22q13.1); also called MST

Organism: Homo sapiens
Type: enzyme
EC: 2.8.1.2
Location: Cytoplasm
General function: Involved in thiosulfate sulfurtransferase activity
Specific function: Transfer of a sulfur ion to cyanide or to other thiol compounds. Also has weak rhodanese activity. May have a role in cyanide degradation or in thiosulfate biosynthesis.
Domains: Rhodanese (PF00581)

Reactions
reaction R03106 (experimental data)
reaction R01931 (experimental data)
reaction R03105 (experimental data)

Pathways
Beta-mercaptolactate-cysteine disulfiduria (SMP00499); Cysteine and methionine metabolism (map00270); Cysteine Metabolism (SMP00013); Cystinosis, ocular nonnephropathic (SMP00722); Sulfur relay system (map04122)

Associated metabolites
3-Mercaptopyruvic acid; Pyruvic acid; Thiosulfate; Cyanide; Sulfite; Thiocyanate; 3-Mercaptolactate-cysteine disulfide; Hydrogen cyanide

Gene Ontology
Biological process: cyanate catabolic process; response to toxin
Cellular component: mitochondrion; mitochondrial inner membrane
Function: catalytic activity; transferase activity; transferase activity, transferring sulfur-containing groups; sulfurtransferase activity; thiosulfate sulfurtransferase activity
Molecular function: thiosulfate sulfurtransferase activity; 3-mercaptopyruvate sulfurtransferase activity
Process: inorganic anion transport; establishment of localization; transport; ion transport; anion transport; sulfate transport

References
PMID 15489334, PMID 10591208, PMID 15461802, PMID 1953758